iKS1317 (BioModels BIOMD0000001087): Styrene degradation
Organism: an unnamed organism
4 reactions and 3 genes.
The model assigns no subsystems; reactions are grouped by the KEGG pathway of their KEGG reaction, so a group may be only a fragment of its pathway.

- H2O + NAD+ + Phenylacetaldehyde => 2 H+ + NADH + Phenylacetic acid in the cytoplasm. aldehyde dehydrogenase (phenylacetaldehyde, NAD) (EC 1.2.1.39), encoded by SCI35.34c. Rhea 21395; KEGG R02536; MetaNetX MNXR95743.
- Homogentisate + O2 => 4-Maleylacetoacetate + H+ in the cytoplasm. Homogentisate:oxygen 1,2-oxidoreductase (decyclizing) (EC 1.13.11.5), encoded by SCO1715. Rhea 15452; KEGG R02519; MetaNetX MNXR3442.
- 4-Maleylacetoacetate => 4-Fumarylacetoacetate in the cytoplasm. maleylacetoacetate isomerase (EC 5.2.1.2), no gene assigned. Rhea 14820; KEGG R03181; MetaNetX MNXR69416.
- 4-Fumarylacetoacetate + H2O => Acetoacetate + Fumarate + H+ in the cytoplasm. fumarylacetoacetase (EC 3.7.1.2), encoded by SCD16A.03. Rhea 10247; KEGG R01364; MetaNetX MNXR33677.